Paper: PMC4729195
Pathway figure: Synthesis of EPO(1–28)
